Parathyroid hormone/parathyroid hormone-related peptide receptor (gene PTH1R, UniProt Q03431, HMDBP07958, locus 3p22-p21.1); also called PTH/PTHr receptor, PTH/PTHrP type I receptor, PTH1 receptor, Parathyroid hormone 1 receptor

Organism: Homo sapiens
Location: Cell membrane; Multi-pass membrane protein
General function: Involved in transmembrane receptor activity
Specific function: This is a receptor for parathyroid hormone and for parathyroid hormone-related peptide. The activity of this receptor is mediated by G proteins which activate adenylyl cyclase and also a phosphatidylinositol-calcium second messenger system
Domains: 7tm_2 (PF00002), HRM (PF02793)

Associated metabolites:
Calcium

Gene Ontology:
Component: membrane; cell part
Function: transmembrane receptor activity; parathyroid hormone receptor activity; g-protein coupled receptor activity; molecular transducer activity; signal transducer activity; receptor activity
Process: g-protein coupled receptor protein signaling pathway; cell surface receptor linked signaling pathway; signaling pathway; signaling

References:
PMID 15489334, PMID 8386612, PMID 8397094, PMID 7745008, PMID 10913300, PMID 9737850, PMID 7701349, PMID 8703170, PMID 9178745, PMID 9745456, PMID 10487664, PMID 11850620, PMID 15523647, PMID 15240651, PMID 15525660, PMID 19061984